PCDHB12: pathway-derived functional interactions
Reactome functional interaction network. Organism: Homo sapiens.

- PCDHB12 is acted on by [catalysis, same complex, shared input] CTNNB1.
- PCDHB12 is functionally linked, without direction, to [same complex, shared input] ACTA1, ACTA2, ACTB, ACTBL2, ACTC1, ACTG1, ACTG2, CTNNA2.
- PCDHB12 is functionally linked, without direction, to [same complex] CTNNA1, CTNNA3, CTNNAL1.
- PCDHB12 is functionally linked, without direction, to [shared input] CDH1, CDH10, CDH11, CDH12, CDH13, CDH15, CDH16, CDH17, CDH18, CDH19, CDH20, CDH22, CDH23, CDH24, CDH3, CDH4, CDH5, CDH6, CDH7, CDH8, CDH9, CDHR1, CDHR2, CELSR1, CELSR2, CELSR3, DCHS1, FAT1, FAT2, PCDH1, PCDH10, PCDH11X, PCDH11Y, PCDH12, PCDH15, PCDH20, PCDH7, PCDH8, PCDH9, PCDHA1, PCDHA10, PCDHA11, PCDHA12, PCDHA13, PCDHA2, PCDHA3, PCDHA4, PCDHA5, PCDHA6, PCDHA7, PCDHA8, PCDHA9, PCDHAC1, PCDHAC2, PCDHB1, PCDHB10, PCDHB11, PCDHB13, PCDHB14, PCDHB15, PCDHB16, PCDHB2, PCDHB3, PCDHB4, PCDHB5, PCDHB6, PCDHB7, PCDHB8, PCDHGA1, PCDHGA10, PCDHGA11, PCDHGA12, PCDHGA2, PCDHGA3, PCDHGA5, PCDHGA6, PCDHGA7, PCDHGA8, PCDHGB1, PCDHGB2, PCDHGB4, PCDHGB6, PCDHGB7, PCDHGC3, PCDHGC4, PCDHGC5.